Relations of Homo sapiens SNORA17B in Comparative Toxicogenomics Database, through Pathway Commons

SNORA17B is affected by aflatoxin B1 [PMID 20106945]; bisphenol A [PMID 30903817]; doxorubicin [PMID 29803840]; sunitinib [PMID 31533062]; valproic acid [PMID 29154799].